LINC01322 (Homo sapiens): relations recorded in Comparative Toxicogenomics Database

LINC01322 is affected by Aflatoxin B2 alpha [PMID 30157460]; aristolochic acid A [PMID 33212167]; benzo[e]pyrene [PMID 30157460]; methapyrilene [PMID 30157460].